MNXR96602: Choline phosphotransferase (C18:1, C18:1)

Reaction: CDP-choline + Diacylglycerol (homo sapiens, C18:1, C18:1) = CMP + Phosphatidylcholine (homo sapiens, C18:1, C18:1)
Not balanced or not checked.
Compounds:
- CDP-choline (MNXM1103046; chebi:58779), C14H25N4O11P2, charge -1, SMILES C[N+](C)(C)CCOP(=O)([O-])OP(=O)([O-])OC[C@H]1O[C@@H](N2C=CC(N)=NC2=O)[C@H](O)[C@@H]1O
- Diacylglycerol (homo sapiens, C18:1, C18:1) (MNXM145896; biggM:dag_hs_18_1_18_1)
- CMP (MNXM1103302; chebi:60377), C9H12N3O8P, charge -2, SMILES NC1=NC(=O)N([C@@H]2O[C@H](COP(=O)([O-])[O-])[C@@H](O)[C@H]2O)C=C1
- Phosphatidylcholine (homo sapiens, C18:1, C18:1) (MNXM147268; biggM:pchol_hs_18_1_18_1)

The same reaction in each source database:
- BiGG CEPTC_18_1_18_1 (Choline phosphotransferase (C18:1, C18:1)): CMP C9H12N3O8P + H+ + Phosphatidylcholine (homo sapiens, C18:1, C18:1) = CDPcholine C14H25N4O11P2 + Diacylglycerol (homo sapiens, C18:1, C18:1)
